premithramycin A4 (cpd24311) in ModelSEED biochemistry

formula C40H56O18, charge 0, mass 824.0; SMILES CO[C@H](C(=O)[C@@H](O)[C@@H](C)O)[C@@H]1Cc2cc3cc(O)c(C)c(O)c3c(O)c2C(=O)[C@H]1O[C@H]1C[C@@H](O[C@H]2C[C@@H](O[C@H]3C[C@](C)(O)[C@H](O)[C@@H](C)O3)[C@@H](O)[C@@H](C)O2)[C@H](O)[C@@H](C)O1; InChIKey RKLDIEYPAUHSIH-ZJQPTLEKSA-N

MetaCyc CPD-14350

Formed in:
- H2O [inside] + ATP [inside] + premithramycin A4 [inside] => ADP [inside] + Phosphate [inside] + H+ [inside] + premithramycin A4 [outside] (rxn18839, EC 3.6.3.44)